EI24 (Homo sapiens): relations recorded in Comparative Toxicogenomics Database
Pathway Commons computed the links between genes from records about chemicals. Many just mean that two genes share a chemical or a treatment in the cited papers.

EI24 has its expression controlled by TP53 [PMID 16391388].
EI24 is affected by Copper [PMID 16246896]; FR900359 [PMID 37730182]; N(alpha)-methyl-L-tryptophan [PMID 31054353]; Resveratrol [PMID 12569576, 26341291]; acrolein [PMID 32699268]; aflatoxin B1 [PMID 22100608]; alpha-pinene [PMID 32699268]; amifostine [PMID 14555708]; bilirubin IXalpha [PMID 20196124]; caffeine [PMID 35688186]; camptothecin [PMID 17374387]; cisplatin [PMID 27392435]; cobalt dichloride [PMID 19320972]; copper(II) sulfate [PMID 19549813]; cyclosporin A [PMID 20106945, 25562108]; daunorubicin [PMID 17374387]; disodium selenite [PMID 18175754]; doxorubicin [PMID 29803840]; emodin [PMID 16045814]; ethyl methanesulfonate [PMID 23649840]; etoposide [PMID 17374387]; formaldehyde [PMID 23649840]; glycidyl methacrylate [PMID 36641056]; isotretinoin [PMID 20436886]; ivermectin [PMID 32959892].
EI24 is affected by leptomycin B [PMID 20803015]; methyl methanesulfonate [PMID 23649840]; nickel sulfate [PMID 18651567]; ozone [PMID 32699268]; paracetamol [PMID 22230336, 33387578]; quercetin [PMID 21632981, 35688186]; rotenone [PMID 33512557]; sodium arsenite [PMID 34032870]; sunitinib [PMID 31533062]; taurine [PMID 16579726]; valproic acid [PMID 29154799]; volatile organic compound [PMID 32699268].